IRAK1: innate immunity interactions
Curated in InnateDB. Organism: Homo sapiens.

IL1R1 physically associates with IRAK1 (physical association; IL1R1 DNA). anti tag coimmunoprecipitation, epithelial cell, embryonic kidney cell line, PMID 15905496
IRAK1 physically associates with IRAK4 (physical association). anti tag coimmunoprecipitation, epithelial cell, embryonic kidney cell line, PMID 15905496
IRAK2 physically associates with IRAK1 (physical association). Split renilla luciferase complementation, epithelial cell, embryonic kidney cell line, PMID 24973222